Caption: (a) RAFT polymerization scheme used for synthesis of a series of PEGMA-co-DEAMEA-co-BMA of variable PEGMA molecular weight (MWPEGMA), PEG weight fraction (wt%PEG), and molecular weight of the DEAMEA and BMA component of the copolymer (MWDB). (b) Schematic representation of approach used to formulate and evaluate the self-assembly properties of copolymers and to (c) screen the capacity of copolymers to enhancing the intracellular uptake and cytosolic delivery of cGAMP to activate the STING pathway. Image created with Biorender.com.
Paper: Amphiphilic Polyelectrolyte Graft Copolymers Enhance the Activity of Cyclic Dinucleotide STING Agonists. D. Chuong Nguyen, et al. Adv Healthc Mater. ;10(2):e2001056-e2001056. PMC7856189, F1
Pathway figure: Synthesis and evaluation of PEGMA-co-DEAMEA-co-BMA copolymers for cGAMP delivery
